Receptor: GRIN1+GRIN2B
Organism: Homo sapiens

Ligands in cell-cell communication lists:
1. GLS+SLC17A6: listed by OmniPath ligrecextra; PMID 31776169, 32594024, 24155668
2. GLS+SLC17A7: listed by OmniPath ligrecextra; PMID 31776169, 32594024, 24155668
3. GLS+SLC17A8: listed by OmniPath ligrecextra; PMID 31776169, 32594024, 24155668
4. GLS+SLC1A1: listed by OmniPath ligrecextra; PMID 31776169, 32594024, 24155668
5. GLS+SLC1A2: listed by OmniPath ligrecextra; PMID 31776169, 32594024, 24155668
6. GLS+SLC1A3: listed by OmniPath ligrecextra; PMID 31776169, 32594024, 24155668
7. GLS+SLC1A6: listed by OmniPath ligrecextra; PMID 31776169, 32594024, 24155668
8. GLS+SLC1A7: listed by OmniPath ligrecextra; PMID 31776169, 32594024, 24155668
9. GLS2+SLC17A6: listed by OmniPath ligrecextra; PMID 31776169, 32594024, 24155668
10. GLS2+SLC17A7: listed by OmniPath ligrecextra; PMID 31776169, 32594024, 24155668
11. GLS2+SLC17A8: listed by OmniPath ligrecextra; PMID 31776169, 32594024, 24155668
12. GLS2+SLC1A1: listed by OmniPath ligrecextra; PMID 31776169, 32594024, 24155668
13. GLS2+SLC1A2: listed by OmniPath ligrecextra; PMID 31776169, 32594024, 24155668
14. GLS2+SLC1A3: listed by OmniPath ligrecextra; PMID 31776169, 32594024, 24155668
15. GLS2+SLC1A6: listed by OmniPath ligrecextra; PMID 31776169, 32594024, 24155668
16. GLS2+SLC1A7: listed by OmniPath ligrecextra; PMID 31776169, 32594024, 24155668
17. Glutamate (made or released through SLC17A6+GLS): listed by CellPhoneDB v5; Signaling by Glutamate; ligand-receptor
18. Glutamate (made or released through SLC17A6+GLS2): listed by CellPhoneDB v5; Signaling by Glutamate; ligand-receptor
19. Glutamate (made or released through SLC17A7+GLS): listed by CellPhoneDB v5; Signaling by Glutamate; ligand-receptor
20. Glutamate (made or released through SLC17A7+GLS2): listed by CellPhoneDB v5; Signaling by Glutamate; ligand-receptor
21. Glutamate (made or released through SLC17A8+GLS): listed by CellPhoneDB v5; Signaling by Glutamate; ligand-receptor
22. Glutamate (made or released through SLC17A8+GLS2): listed by CellPhoneDB v5; Signaling by Glutamate; ligand-receptor
23. Glutamate (made or released through SLC1A1+GLS): listed by CellPhoneDB v5; Signaling by Glutamate; ligand-receptor
24. Glutamate (made or released through SLC1A1+GLS2): listed by CellPhoneDB v5; Signaling by Glutamate; ligand-receptor
25. Glutamate (made or released through SLC1A2+GLS): listed by CellPhoneDB v5; Signaling by Glutamate; ligand-receptor
26. Glutamate (made or released through SLC1A2+GLS2): listed by CellPhoneDB v5; Signaling by Glutamate; ligand-receptor
27. Glutamate (made or released through SLC1A3+GLS): listed by CellPhoneDB v5; Signaling by Glutamate; ligand-receptor
28. Glutamate (made or released through SLC1A3+GLS2): listed by CellPhoneDB v5; Signaling by Glutamate; ligand-receptor
29. Glutamate (made or released through SLC1A6+GLS): listed by CellPhoneDB v5; Signaling by Glutamate; ligand-receptor
30. Glutamate (made or released through SLC1A6+GLS2): listed by CellPhoneDB v5; Signaling by Glutamate; ligand-receptor
31. Glutamate (made or released through SLC1A7+GLS): listed by CellPhoneDB v5; Signaling by Glutamate; ligand-receptor
32. Glutamate (made or released through SLC1A7+GLS2): listed by CellPhoneDB v5; Signaling by Glutamate; ligand-receptor
33. SLC17A6+GLS: listed by CellChatDB v2; Glutamate signalling; non-protein signaling; PMID 24155668, 31776169, 32594024
34. SLC17A6+GLS2: listed by CellChatDB v2; Glutamate signalling; non-protein signaling; PMID 24155668, 31776169, 32594024
35. SLC17A7+GLS: listed by CellChatDB v2; Glutamate signalling; non-protein signaling; PMID 24155668, 31776169, 32594024
36. SLC17A7+GLS2: listed by CellChatDB v2; Glutamate signalling; non-protein signaling; PMID 24155668, 31776169, 32594024
37. SLC17A8+GLS: listed by CellChatDB v2; Glutamate signalling; non-protein signaling; PMID 24155668, 31776169, 32594024
38. SLC17A8+GLS2: listed by CellChatDB v2; Glutamate signalling; non-protein signaling; PMID 24155668, 31776169, 32594024
39. SLC1A1+GLS: listed by CellChatDB v2; Glutamate signalling; non-protein signaling; PMID 24155668, 31776169, 32594024
40. SLC1A1+GLS2: listed by CellChatDB v2; Glutamate signalling; non-protein signaling; PMID 24155668, 31776169, 32594024
41. SLC1A2+GLS: listed by CellChatDB v2; Glutamate signalling; non-protein signaling; PMID 24155668, 31776169, 32594024
42. SLC1A2+GLS2: listed by CellChatDB v2; Glutamate signalling; non-protein signaling; PMID 24155668, 31776169, 32594024
43. SLC1A3+GLS: listed by CellChatDB v2; Glutamate signalling; non-protein signaling; PMID 24155668, 31776169, 32594024
44. SLC1A3+GLS2: listed by CellChatDB v2; Glutamate signalling; non-protein signaling; PMID 24155668, 31776169, 32594024
45. SLC1A6+GLS: listed by CellChatDB v2; Glutamate signalling; non-protein signaling; PMID 24155668, 31776169, 32594024
46. SLC1A6+GLS2: listed by CellChatDB v2; Glutamate signalling; non-protein signaling; PMID 24155668, 31776169, 32594024
47. SLC1A7+GLS: listed by CellChatDB v2; Glutamate signalling; non-protein signaling; PMID 24155668, 31776169, 32594024
48. SLC1A7+GLS2: listed by CellChatDB v2; Glutamate signalling; non-protein signaling; PMID 24155668, 31776169, 32594024